MNXR166345: N-acetylglucosamine-1-phosphodiester alpha-N-acetylglucosaminidase

Reaction: N(4)-[6-(N-acetyl-alpha-D-glucosaminyl-1-phospho)-alpha-D-mannosyl-(1->2)-alpha-D-mannosyl-(glycan)]-L-asparaginyl-[protein] (MNXM1090909) + H2O (WATER) = N(4)-[6-phospho-alpha-D-mannosyl-(1->2)-alpha-D-mannosyl-(glycan)]-L-asparaginyl-[protein] (MNXM1090910) + N-acetyl-D-glucosamine (MNXM1105935)
Not balanced or not checked.
Compounds:
- N(4)-[6-(N-acetyl-alpha-D-glucosaminyl-1-phospho)-alpha-D-mannosyl-(1->2)-alpha-D-mannosyl-(glycan)]-L-asparaginyl-[protein] (MNXM1090909; rheaG:14508)
- H2O (WATER; mnx:WATER), H2O, charge 0, SMILES [H]O[H]
- N(4)-[6-phospho-alpha-D-mannosyl-(1->2)-alpha-D-mannosyl-(glycan)]-L-asparaginyl-[protein] (MNXM1090910; rheaG:14509)
- N-acetyl-D-glucosamine (MNXM1105935; chebi:506227), C8H15NO6, charge 0, SMILES CC(=O)N[C@H]1C(O)O[C@H](CO)[C@@H](O)[C@@H]1O
EC numbers: 3.1.4.45 (N-acetylglucosamine-1-phosphodiester alpha-N-acetylglucosaminidase)

The same reaction in each source database:
- Rhea 24372: N(4)-[6-(N-acetyl-alpha-D-glucosaminyl-1-phospho)-alpha-D-mannosyl-(1->2)-alpha-D-mannosyl-(glycan)]-L-asparaginyl-[protein] + H2O = N(4)-[6-phospho-alpha-D-mannosyl-(1->2)-alpha-D-mannosyl-(glycan)]-L-asparaginyl-[protein] + N-acetyl-D-glucosamine + H(+)
